Organism: Homo sapiens
Source: DisGeNet, disease

Members (3):
- FUZ, PCSK5, VANGL1

Category: Sacral agenesis